# GOLGA6L9
Organism: Homo sapiens
Identifier: A6NEM1
Protein name: Golgin subfamily A member 6-like protein 9

Regulation collected from pathway and interaction resources:
1. AR (Androgen receptor) regulates transcription of GOLGA6L9 [HTRIdb; PMID 20610535]
2. FOXP3 (Forkhead box protein P3) regulates transcription of GOLGA6L9 [HTRIdb; PMID 20554955]

Intercellular roles and location: intracellular